Endocytosis in neurons
Neuronal Signaling through Endocytosis. Katharina E. Cosker, et al. Cold Spring Harb Perspect Biol. 2014 Feb;6(2):a020669. PMC3941234, F1

Endocytosis in neurons. (A) Upon ligand binding, Trk receptors are activated and recruit PI3 kinase, Ras/MAPK, and PLC-γ to initiate downstream signaling pathways. (B) Internalization of neurotrophin/Trk complexes can occur via clathrin-dependent mechanisms to give rise to early endosomes, or via macropinocytosis, which gives rise to multivesicular bodies (MVBs). (C) The endosomal pathway involves maturation from early endosomes associated with Rab5 to late endosomes associated with Rab7. Vesicles are degraded in lysosomes or can be recycled back to the membrane through association with Rab11. (D) In neurons, endosomes are trafficked long distances along the axon by dynein-mediated retrograde transport toward the cell body, or by kinesin-mediated anterograde transport toward the distal axon.
